Pathway: gluconeogenesis
Organism: Mycobacterium sp. (strain KMS)

Class: Carbohydrate biosynthesis

Member: Phosphoenolpyruvate carboxykinase [GTP], gene pckG (Mkms_0185), UniProt A1U995, EC 4.1.1.32
  oxaloacetate + GTP = phosphoenolpyruvate + GDP + CO2 [RHEA:10388]
  Cofactors: Mn(2+)
  Location: Cytoplasm
  Evidence for the pathway: by sequence model
Member: Triosephosphate isomerase, gene tpiA (Mkms_2452), UniProt A1UFP1, EC 5.3.1.1
  D-glyceraldehyde 3-phosphate = dihydroxyacetone phosphate [RHEA:18585]
  Location: Cytoplasm
  Evidence for the pathway: by sequence model
